SynGO synapse annotation of unc-18
Organism: Caenorhabditis elegans
Type: Gene Ontology causal activity model
Rationale: This paper introduces a new technique to measure DCV exocytosis kinetics using high-resolution membrane capacitance (Cm) combined with Ca2+ uncaging stimuli. Figure 2A: Average Cm responses (bottom) induced by similar [Ca2+]i elevations (top) in wild-type (black trace), unc-31 mutant (red trace), unc-64 mutant (blue trace), and unc-18 mutant (grey trace) cells are compared. The inset compares the amplitude of burst exocytosis between wild-type, unc-31, unc-64, unc-18, and tag-81 mutant cells. The exocytotic burst is quantified as the amplitude of the exponential fit to the Cm trace. Drastic reduction (~85%) in the amplitude of burst exocytosis of the Unc18 mutant indicates its role in DCV exocytosis. Figure 7A: Density of near-membrane DCVs per unit area was slightly smaller in unc-18(e81) neurons. Figure 7B: The average docking rate per unit area per minute was considerably reduced (by ~58%) in unc-18(e81) mutant cells. Figure 7C: Docking events in the absence of UNC-18 were in general much shorter than those from wild-type cells. Together, the data suggest that Unc18 plays a key role in presynaptic DCV exocytosis.. Experimental description: IDA-1::gfp KM246 (Cai et al., 2004) strain was further crossed with unc-18(e81), unc-31(e928), unc-64(e246), unc-13(e51) (Brenner, 1974), tag-81(ok614) (Richmond et al., 1999) mutants for production of transgenic lines. (Supplementary information)
Gene products: unc-18

Annotated activities:
1. activity of unc-18 [PMID 18031683]
   part of: presynaptic dense core vesicle exocytosis (occurs in ganglion) [PMID 18031683]